Reaction: PMF (MNXM01) [side 1] + 5-oxo-L-proline (MNXM722719) [side 1] = PMF (MNXM01) [side 2] + 5-oxo-L-proline (MNXM722719) [side 2]
Mass and charge balanced. Transport between compartments.
Compounds:
- PMF (MNXM01; mnx:PMF), H, charge 1, SMILES [H+]
- 5-oxo-L-proline (MNXM722719; chebi:58402), C5H6NO3, charge -1, SMILES O=C1CC[C@@H](C(=O)[O-])N1

The same reaction in each source database:
- ModelSEED: H+ [outside] + 5-Oxoproline [outside] = H+ [inside] + 5-Oxoproline [inside]

Names: L-Pyroglutamic Acid transport in via proton symport

Source identifiers: ModelSEED rxn05694
MetaNetX MNXR144567
